3,4,5,3',4'-pentachlorobiphenyl
Oncorhynchus mykiss, Comparative Toxicogenomics Database, MeSH C023035

3,4,5,3',4'-pentachlorobiphenyl results in increased expression of mRNA:
- CYP1A, IL1B, NR3C1 (PMID 16445085)

3,4,5,3',4'-pentachlorobiphenyl results in increased activity of protein:
- AHR2A, AHR2B (PMID 10448124)

Interactions in context:
- Hydrocortisone inhibits the reaction [3,4,5,3',4'-pentachlorobiphenyl results in increased expression of CYP1A mRNA] (PMID 16445085)
- Hydrocortisone promotes the reaction [3,4,5,3',4'-pentachlorobiphenyl results in increased expression of IL1B mRNA] (PMID 16445085)
- Hydrocortisone promotes the reaction [3,4,5,3',4'-pentachlorobiphenyl results in increased expression of NR3C1 mRNA] (PMID 16445085)
